Predicted human protein complexes, hu.MAP 2.0, confidence level 5 of 5 (1 is the highest)

Complex 01401: CPNE1, KHNYN, TKT
Complex 01403: GALNT2, TGOLN2, ARF6
Complex 01404: LRRFIP1, AGTPBP1, TCEAL2, TMOD1, FLII, SCIN
Complex 01409: VPS37D, CRTAP, EMID1, C1QB
Complex 01410: SH3BGRL2, GPALPP1, PPIL1
Complex 01412: PMPCA, NUDT8, ODAPH, PMPCB, HLTF
Complex 01413: KIF20A, MAP7D2, BEND3
Complex 01414: SELENOO, IL17RB, RGS19, HYCC1, TTC7B, RGS20, NARF
Complex 01420: PAM16, GCDH
Complex 01421: ZNF517, NUDT12, NCOA5, CALD1, LZTR1, RIT1, EID2, KERA
Complex 01427: THNSL1, TUSC3, FXYD1, UTP11, NDRG3, GGA3
Complex 01431: C16orf87, ARID5B, MIER1, MIER3
Complex 01432: RNASE3, RNASE1, RNH1, ANG
Complex 01434: FAM78B, RNF123, ZNF274, RPS27A, FARP2, UBAC1, THAP7
Complex 01437: XPNPEP3, BIRC7, OSTM1
Complex 01439: TMEM126B, TIMMDC1, TMEM263
Complex 01440: LAMA5, LAMB4, LAMB2, CCAR1, LAMC1, AGA
Complex 01441: TMEM41B, B4GAT1, TM9SF1, HACD2, EI24
Complex 01445: FOXG1, SENP1, THSD4, PROZ
Complex 01446: SLC12A3, ZNF148, IL16
Complex 01450: CDS2, CDS1
Complex 01451: ITGB8, LMF1
Complex 01453: ZNF550, MEIOC, IQCN
Complex 01460: HSPE1, ECHS1, RMDN1, PPA2
Complex 01463: TSGA10IP, ZYG11B
Complex 01469: SLC22A23, SLC16A13, DNAJC1, CLEC2D
Complex 01476: METTL13, SUMO2, EML2, PPAT, PFAS, SAE1, GCLC
Complex 01477: BCL2L15, BCL2L11, BCL2L1, RHPN2, BCL2, TRMO, APTX, BAD
Complex 01481: TRIM45, AARSD1, ALMS1, TAB1
Complex 01483: AMMECR1L, PGGT1B, HEYL, FNTA
Complex 01484: ACKR3, TFRC, GJB2
Complex 01490: PRSS16, ACADSB, PXDN
Complex 01494: NXF2;NXF2B, STOX2
Complex 01504: AKR1B10, FBXL15, FABP3, NEDD8, ESD, GCK
Complex 01505: LRRIQ1, FGFR4
Complex 01513: TRPC4AP, KDM4D
Complex 01514: ATP6V1B2, ATP6V1A, OGDHL, CAPN2
Complex 01517: INPP4A, RGS8, NXT2
Complex 01519: GOLPH3L, GPRC5C
Complex 01521: SEC61A1, PGRMC2, DDOST, MAGT1, JAGN1, SEC63, CANX, RPN1